Regulog: Cobalamin - Enterobacteriales
Species: Enterobacteriales
Database: RegPrecise 3
Biological process: Cobalamin biosynthesis
Effector: Adenosylcobalamin
Regulator family: RF00174
Regulator type: RNA regulatory element
Genomes: Salmonella typhimurium LT2 (22 genes); Yersinia pestis KIM (2 genes); Erwinia carotovora subsp. atroseptica SCRI1043 (2 genes); Photorhabdus luminescens subsp. laumondii TTO1 (15 genes); Klebsiella pneumoniae subsp. pneumoniae MGH 78578 (21 genes); Citrobacter koseri ATCC BAA-895 (10 genes); Serratia proteamaculans 568 (2 genes); Enterobacter sp. 638 (2 genes); Edwardsiella tarda EIB202 (19 genes); Escherichia coli str. K-12 substr. MG1655 (2 genes); Proteus mirabilis HI4320 (2 genes)

Regulated gene orthologs, most conserved first:
- btuB (Outer membrane vitamin B12 receptor BtuB): 9 of 11 genomes (STM4130, y0325, ECA4238, KPN_04255, CKO_03025, Spro_4770, Ent638_4020, b3966, PMI3246)
- murI (Glutamate racemase (EC 5.1.1.3)): 9 of 11 genomes (STM4131, y0326, ECA4237, KPN_04256, CKO_03024, Spro_4769, Ent638_4019, b3967, PMI3247)
- cbiA (Cobyrinic acid A,C-diamide synthase): 5 of 11 genomes (STM2035, plu2999, KPN_03200, CKO_00802, ETAE_2004)
- cbiB (Adenosylcobinamide-phosphate synthase): 4 of 11 genomes (STM2034, plu2998, KPN_03199, ETAE_2003)
- cbiC (Cobalt-precorrin-8x methylmutase (EC 5.4.1.2)): 4 of 11 genomes (STM2033, plu2997, KPN_03198, ETAE_2002)
- cbiD (Cobalt-precorrin-6 synthase, anaerobic): 4 of 11 genomes (STM2032, plu2996, KPN_03197, ETAE_2001)
- cbiE (Cobalt-precorrin-6y C5-methyltransferase (EC 2.1.1.-)): 4 of 11 genomes (STM2031, plu2995, KPN_03196, ETAE_2000)
- cbiT (Cobalt-precorrin-6y C15-methyltransferase [decarboxylating] (EC 2.1.1.-)): 4 of 11 genomes (STM2030, plu2994, KPN_03195, ETAE_1999)
- cbiF (Cobalt-precorrin-4 C11-methyltransferase (EC 2.1.1.133)): 4 of 11 genomes (STM2029, plu2993, KPN_03194, ETAE_1998)
- cbiG (Cobalamin biosynthesis protein CbiG): 4 of 11 genomes (STM2028, plu2992, KPN_03193, ETAE_1997)
- cbiH (Cobalt-precorrin-3b C17-methyltransferase): 4 of 11 genomes (STM2027, plu2991, KPN_03192, ETAE_1996)
- cbiJ (Cobalt-precorrin-6x reductase (EC 1.3.1.54)): 4 of 11 genomes (STM2026, plu2990, KPN_03191, ETAE_1995)
- cbiK (Sirohydrochlorin cobaltochelatase CbiK (EC 4.99.1.3)): 4 of 11 genomes (STM2025, plu2989, KPN_03190, ETAE_1994)
- cbiL (Cobalt-precorrin-2 C20-methyltransferase (EC 2.1.1.130)): 4 of 11 genomes (STM2024, plu2988, KPN_03189, ETAE_1993)
- cbiP (Cobyric acid synthase): 4 of 11 genomes (STM2019, plu2987, KPN_03184, ETAE_1848)
- cobU (Adenosylcobinamide-phosphate guanylyltransferase (EC 2.7.7.62)): 4 of 11 genomes (STM2018, plu2986, KPN_03183, ETAE_1988)
- cbiM (Substrate-specific component CbiM of cobalt ECF transporter): 3 of 11 genomes (STM2023, KPN_03188, ETAE_1992)
- cbiN (Additional substrate-specific component CbiN of cobalt ECF transporter): 3 of 11 genomes (STM2022, KPN_03187, ETAE_1991)
- cbiQ (Transmembrane component CbiQ of energizing module of cobalt ECF transporter): 3 of 11 genomes (STM2021, KPN_03186, ETAE_1990)
- cobT (Nicotinate-nucleotide--dimethylbenzimidazole phosphoribosyltransferase (EC 2.4.2.21)): 3 of 11 genomes (STM2016, KPN_03182, ETAE_1847)
- cbiO (ATPase component CbiO of energizing module of cobalt ECF transporter): 2 of 11 genomes (STM2020, KPN_03185)
- cobS (Cobalamin synthase): 2 of 11 genomes (STM2017, plu2985)
- btuF (Vitamin B12 ABC transporter, B12-binding component BtuF): 1 of 11 genomes (CKO_01267)
- btuC (Vitamin B12 ABC transporter, permease component BtuC): 1 of 11 genomes (CKO_01266)
- btuD (Vitamin B12 ABC transporter, ATPase component BtuD): 1 of 11 genomes (CKO_01265)
- petE (Pseudoazurin precursor): 1 of 11 genomes (CKO_01264)
- petA (Ubiquinol-cytochrome C reductase iron-sulfur subunit (EC 1.10.2.2)): 1 of 11 genomes (CKO_01263)
- petB (Ubiquinol--cytochrome c reductase, cytochrome B subunit (EC 1.10.2.2)): 1 of 11 genomes (CKO_01262)
- petC (ubiquinol cytochrome C oxidoreductase, cytochrome C1 subunit): 1 of 11 genomes (CKO_01261)
- cbiOP (ATPase component CbiO of energizing module of cobalt ECF transporter / Cobyric acid synthase): 1 of 11 genomes (ETAE_1989)
